Causal activity model. Organism: Homo sapiens.

1. (S)-2-hydroxyglutarate dehydrogenase activity, enabled by L2HGDH [sequence similarity: GO_REF:0000024]
   (S)-2-hydroxyglutarate(2-) => 2-oxoglutarate(2-) [GO_REF:0000024]
   occurs in: mitochondrial matrix [GO_REF:0000024]
   part of: 2-oxoglutarate metabolic process [GO_REF:0000024]

2. (S)-2-hydroxyglutarate dehydrogenase activity, enabled by MDH2 [direct assay: PMID 42162436]
   2-oxoglutarate(2-) => (S)-2-hydroxyglutarate(2-) [PMID 42162436]
   occurs in: mitochondrial matrix [PMID 38609156]
   part of: 2-oxoglutarate metabolic process [GO_REF:0000024]

3. histone H3K9me2/H3K9me3 demethylase activity, enabled by KDM4A [experimental, mutant phenotype: PMID 16603238, PMID 21914792]
   occurs in: nucleus [PMID 16024779]
   part of: positive regulation of transcription by RNA polymerase II [GO_REF:0000024]
   small-molecule activator (+): 2-oxoglutarate(2-)
   small-molecule inhibitor (-): (S)-2-hydroxyglutarate(2-)

Gene products: KDM4A, L2HGDH, MDH2

Model: Mitochondrial L-2-hydroxyglutarate is a physiological metabolite that regulates activity of KDM4A (Human).